Pathway figure: Positive feedback loop between EGFR and ERA36.Notes: A positive feedback loop has been confirmed that EGFR signaling activates transcription of ERA36 through an AP-1-binding site in the promoter region of ERA36
Paper: ER-α36: a novel biomarker and potential therapeutic target in breast cancer. Xingyun Su, et al. Onco Targets Ther. 2014;7:1525-1533. PMC4155893, Figure 3
Text mining of the figure suggests these Homo sapiens genes: SRC, EGFR, CCND1

Caption: Positive feedback loop between EGFR and ER-α36.Notes: A positive feedback loop has been confirmed that EGFR signaling activates transcription of ER-α36 through an AP-1-binding site in the promoter region of ER-α36. In turn, ER-α36 is able to stabilize EGFR protein and mediate MAPK/ERK and Src/EGFR/STAT5 pathways. In the Src/EGFR/STAT5 pathway, Src functions as a switch by phosphorylation to enhance proliferation and malignant properties of cancer.Abbreviations: AP-1, activator protein 1; EGFR, epidermal growth factor receptor; ER-α36, estrogen receptor-alpha36; ERK, extracellular signal-regulated kinase; MAPK, mitogen-activated protein kinases; STAT5, signal transducer and activator of transcription 5.
